Reaction: NADH + H(+) + heptan-4-one = NAD(+) + heptan-4-ol
Mass and charge balanced.
Compounds:
- NADH (MNXM10; chebi:57945), C21H27N7O14P2, charge -2, SMILES NC(=O)C1=CN([C@@H]2O[C@H](COP(=O)([O-])OP(=O)([O-])OC[C@H]3O[C@@H](N4C=NC5=C4N=CN=C5N)[C@H](O)[C@@H]3O)[C@@H](O)[C@H]2O)C=CC1
- H(+) (MNXM1; mnx:PROTON), H, charge 1, SMILES [H+]
- heptan-4-one (MNXM37461; chebi:89484), C7H14O, charge 0, SMILES CCCC(=O)CCC
- NAD(+) (MNXM8; chebi:57540), C21H26N7O14P2, charge -1, SMILES NC(=O)C1=CC=C[N+]([C@@H]2O[C@H](COP(=O)([O-])OP(=O)([O-])OC[C@H]3O[C@@H](N4C=NC5=C4N=CN=C5N)[C@H](O)[C@@H]3O)[C@@H](O)[C@H]2O)=C1
- heptan-4-ol (MNXM99146; chebi:165516), C7H16O, charge 0, SMILES CCCC(O)CCC

The same reaction in each source database:
- SABIO-RK: NAD+ + 4-Heptanol = NADH + H+ + 4-Heptanone

Names: alcohol dehydrogenase
EC numbers: 1.1.1.1 (alcohol dehydrogenase)
Source identifiers: SABIO-RK 10770
MetaNetX MNXR130026
